IQ motif and SEC7 domain-containing protein 1 (gene IQSEC1, UniProt Q6DN90, HMDBP08470, locus 3p25.2); also called ADP-ribosylation factors guanine nucleotide-exchange protein 100, ADP-ribosylation factors guanine nucleotide-exchange protein 2, Brefeldin-resistant Arf-GEF 2 protein

Organism: Homo sapiens
Location: Nucleus; Cytoplasm
General function: Involved in ARF guanyl-nucleotide exchange factor activity
Specific function: In addition to accelerate GTP gamma S binding by ARFs of all three classes, it appears to function preferentially as a guanine nucleotide exchange protein for ARF6, mediating internalisation of beta-1 integrin
Domains: Sec7 (PF01369)

Associated metabolites:
Guanosine triphosphate; Guanosine diphosphate; Guanosine monophosphate

Gene Ontology:
Component: cell part; intracellular
Function: nucleoside-triphosphatase regulator activity; enzyme regulator activity; gtpase regulator activity; small gtpase regulator activity; arf guanyl-nucleotide exchange factor activity
Process: regulation of arf protein signal transduction; regulation of cell communication; regulation of signal transduction; regulation of small gtpase mediated signal transduction; regulation of ras protein signal transduction; regulation of cellular process; regulation of biological process; biological regulation

References:
PMID 15489334, PMID 18669648, PMID 19690332, PMID 15302935, PMID 19413330, PMID 9872452, PMID 16461286, PMID 11226253